# Tralonide (USAN/INN)
KEGG drug D06201

[Properties]
- Formula: C24H28Cl2F2O4
- Exact mass: 488.1333
- Mol weight: 489.38

[Efficacy]
- Anti-inflammatory, Glucocorticoid receptor agonist

[Targets]
- NR3C1 (GR)

[Pathways of the targets]
- Neuroactive ligand-receptor interaction (hsa04080)

[Classification]
- Target-based classification of drugs > Nuclear receptors > Estrogen like receptors > 3-Ketosteroid receptor > NR3C1 (GR)

[Cross-references]
- CAS: 21365-49-1
- PubChem: 47207859
- LigandBox: D06201
- J-GLOBAL: J11.257G
